Relations of Homo sapiens ZNF470 in Comparative Toxicogenomics Database, through Pathway Commons
Pathway Commons computed the links between genes from records about chemicals. Many just mean that two genes share a chemical or a treatment in the cited papers.

ZNF470 has its expression controlled by NOG [PMID 27188386].
ZNF470 is affected by 4,4'-sulfonyldiphenol [PMID 31601247]; N(alpha)-methyl-L-tryptophan [PMID 31054353]; O-methyleugenol [PMID 32234424]; aflatoxin B1 [PMID 27153756]; atrazine [PMID 22378314]; benzo[a]pyrene [PMID 27901495]; clothianidin [PMID 31626844]; dorsomorphin [PMID 27188386]; methylmercury chloride [PMID 28001369]; nickel sulfate [PMID 22714537]; sunitinib [PMID 31533062]; temozolomide [PMID 31758290]; valproic acid [PMID 25979313, 26272509, 27188386].